Reaction catalysed:
- an aromatic aldehyde + O2 + H2O = an aromatic carboxylate + H2O2 + H(+)
Rhea reactions: an aromatic aldehyde + O2 + H2O = an aromatic carboxylate + H2O2 + H(+) (RHEA:18569)
Cofactors recorded on its proteins: [2Fe-2S] cluster (9), FAD (9), Mo-molybdopterin (9)

Swiss-Prot proteins (9 in 7 organisms):
- Bos taurus (Bovine): AOX1 (P48034)
- Cavia porcellus (Guinea pig): AOX1 (H9TB17)
- Homo sapiens (Human): AOX1 (Q06278)
- Macaca fascicularis (Crab-eating macaque) (Cynomolgus monkey): AOX1 (Q5FB27)
- Mus musculus (Mouse): Aox1 (O54754), Aox3 (G3X982)
- Oryctolagus cuniculus (Rabbit): AOX1 (P80456)
- Rattus norvegicus (Rat): Aox1 (Q9Z0U5), Aox3 (Q5QE80)

This is EC 1.2.3.9, aryl-aldehyde oxidase.
Class: Oxidoreductases (EC 1.-.-.-) > Acting on the aldehyde or oxo group of donors (EC 1.2.-.-) > With oxygen as acceptor (EC 1.2.3.-)
Comments:
- Acts on benzaldehyde, vanillin and a number of other aromatic aldehydes, but not on aliphatic aldehydes or sugars.
